enabled by chmp4ba Drer
GO-CAM causal activity model. Organism: Danio rerio.

Activities:
1. activity of chmp4ba [genetic interaction: PMID 31914703]
   part of: cilium assembly [PMID 31914703]
2. activity of chmp4bb [genetic interaction: PMID 31914703]
   part of: cilium assembly [PMID 31914703]

Gene products: chmp4ba, chmp4bb